H2BC12L (Homo sapiens): relations recorded in Comparative Toxicogenomics Database
Gene-to-gene relations here were derived automatically, often by joining two papers through a shared chemical. They need not mean that one gene acts on the other.

H2BC12L has its expression controlled by NOG [PMID 27188386].
H2BC12L is affected by (-)-demecolcine [PMID 23649840]; 17beta-estradiol [PMID 17404688]; CGP 52608 [PMID 28238834]; Copper [PMID 20971185]; Vincristine [PMID 23649840]; all-trans-retinoic acid [PMID 7501971, 17185360, 17428788, 17761849, 17851529, 21934132 and 3 more]; benzo[a]pyrene diol epoxide I [PMID 20382639]; bisphenol A [PMID 29275510]; copper(II) sulfate [PMID 20599845]; dorsomorphin [PMID 27188386]; doxorubicin [PMID 29803840]; formaldehyde [PMID 23649840]; isotretinoin [PMID 20436886]; menadione [PMID 20044591]; methyl methanesulfonate [PMID 23649840]; methylmercury chloride [PMID 27188386]; paracetamol [PMID 21420995]; progesterone [PMID 17404688]; trichostatin A [PMID 24935251, 26272509, 27188386]; troglitazone [PMID 19140230]; valproic acid [PMID 23179753, 24383497, 28001369].
H2BC12L is in a complex with RORA.